# Dihydrozeatin-O-glucoside
KEGG compound C16448

[Properties]
Formula: C16H25N5O6
Exact mass: 383.1805
Mol weight: 383.40

[Reactions]
Dihydrozeatin + UDP-glucose <=> Dihydrozeatin-O-glucoside + UDP (R08076, EC 2.4.1.-)

[Pathways]
Zeatin biosynthesis (map00908)
Biosynthesis of secondary metabolites (map01110)

[Cross-references]
PubChem: 47205744
ChEBI: 80499
NIKKAJI: J510.861F
